EC 1.2.1.84: alcohol-forming fatty acyl-CoA reductase (BRENDA) (part 2 of 2)
Reaction: a long-chain acyl-CoA + 2 NADPH + 2 H+ = a long-chain alcohol + 2 NADP+ + CoA

Protein in Rhodococcus jostii: studied in [Round 2017]
Substrates and products in Rhodococcus jostii: cis-11-hexadecenal + NADPH + H+ -> cis-11-hexadecenol + NADP+ [Round 2017]; decanal + NADPH + H+ -> decanol + NADP+ [Round 2017]; dodecanal + NADPH + H+ -> dodecanol + NADP+ [Round 2017]; lauroyl-CoA + 2 NADPH + 2 H+ -> dodecanol + CoA + 2 NADP+ [Round 2017]; no activity is detected when NADPH is substituted with NADH [Round 2017]; oleoyl-CoA + 2 NADPH + 2 H+ -> octadecenol + CoA + 2 NADP+ [Round 2017]; palmitoyl-CoA + 2 NADPH + 2 H+ -> hexadecanol + CoA + 2 NADP+ [Round 2017]; stearoyl-CoA + 2 NADPH + 2 H+ -> stearyl alcohol + CoA + 2 NADP+ [Round 2017]
Cofactors in Rhodococcus jostii: NADPH [Round 2017]
Specific activity in Rhodococcus jostii: 0.0015 µmol/min/mg (with lauroyl-CoA as substrate, at pH 7.0 and 25°C) [Round 2017]; 0.007 µmol/min/mg (with palmitoyl-CoA as substrate, at pH 7.0 and 25°C) [Round 2017]; 0.041 µmol/min/mg (with oleoyl-CoA as substrate, at pH 7.0 and 25°C) [Round 2017]; 0.045 µmol/min/mg (with stearoyl-CoA as substrate, at pH 7.0 and 25°C) [Round 2017]; 2.8 µmol/min/mg (with cis-11-hexadecanal as substrate, at pH 7.0 and 25°C) [Round 2017]; 3.3 µmol/min/mg (with decanal as substrate, at pH 7.0 and 25°C) [Round 2017]; 5.3 µmol/min/mg (with dodecanal as substrate, at pH 7.0 and 25°C) [Round 2017]
Function in Rhodococcus jostii: physiological function (the enzyme promotes wax ester accumulation in Rhodococcus jostii RHA1) [Round 2017]
Subunits in Rhodococcus jostii: x * 73627, calculated from amino acid sequence [Round 2017]; x * 75000, His6-tagged enzyme, SDS-PAGE [Round 2017]
Purification in Rhodococcus jostii: Ni Sepharose 6 column chromatography [Round 2017]
Names used in Rhodococcus jostii: alcohol-forming fatty acyl-CoA reductase [Round 2017]; fatty acyl coenzyme A reductase [Round 2017]; FcrA [Round 2017]; RS30405 [Round 2017]

Protein in Arabidopsis thaliana: FAR3 (Q93ZB9) [Rowland 2006]; FAR5 (Q0WRB0), FAR1 (Q39152), FAR4 (Q9LXN3) [Domergue 2010]
Function in Arabidopsis thaliana: physiological function (Arabidopsis cer4 mutants exhibit major decreases in stem primary alcohols and wax esters, and slightly elevated levels of aldehydes, alkanes, secondary alcohols, and ketones. C24, C26, and C28 primary alcohols are reduced to trace amounts in the stem wax of mutant lines. Expression of CER4 cDNA in Saccharomyces cerevisiae results in the accumulation of C24:0 and C26:0 primary alcohols) [Rowland 2006]; physiological function (in a T-DNA-insertion mutant, suberin composition of root and seed coat is reduced in C18:0 primary alcohol, and wounding does not induce an increase in C18:0 primary alcohol. Heterologous expression in yeast confirms that FAR4 is an active alcohol-forming fatty acyl-coenzyme A reductase) [Domergue 2010]; physiological function (in a T-DNA-insertion mutant, suberin composition of root and seed coat is reduced in C20:0 primary alcohol, and wounding does not induce an increase in C20:0 primary alcohol. Heterologous expression in yeast confirms that FAR4 is an active alcohol-forming fatty acyl-coenzyme A reductase) [Domergue 2010]; physiological function (in a T-DNA-insertion mutant, suberin composition of root and seed coat is reduced in C22:0 primary alcohol, and wounding does not induce an increase in C22:0 primary alcohol. Heterologous expression in yeast confirms that FAR1 is an active alcohol-forming fatty acyl-coenzyme A reductase) [Domergue 2010]
Expression in Arabidopsis thaliana: up-regulated (expression is induced by wounding and salt stress, wounding results in increase in basal levels of C18:0-C22:0 primary alcohols) [Domergue 2010]; up-regulated (expression is induced by wounding and salt stress, wounding results in increase in basal levles of C18:0-C22:0 primary alcohols) [Domergue 2010]
Localisation in Arabidopsis thaliana: endoplasmic reticulum (after heterologous expression in yeast) [Rowland 2006]
Source tissue in Arabidopsis thaliana: epidermis (of stem and leaf) [Rowland 2006]; flower [Rowland 2006]; leaf [Rowland 2006]; root (in all tisuues in the elongation zone of young root) [Rowland 2006]; silique [Rowland 2006]; stem [Rowland 2006]; root (root endodermal cell) [Domergue 2010]
Names used in Arabidopsis thaliana: CER4 [Rowland 2006]; FAR3 [Rowland 2006]; fatty acyl-CoA reductase 3 [Rowland 2006]; FAR1 [Domergue 2010]; FAR4 [Domergue 2010]; FAR5 [Domergue 2010]

Protein in Phenacoccus solenopsis: A0A193CHN5, A0A193CHN6 [Li 2016]
Natural substrates and products in Phenacoccus solenopsis: a long-chain acyl-CoA + 2 NADPH + 2 H+ -> a long-chain alcohol + 2 NADP+ + coenzyme A [Li 2016]
Cofactors in Phenacoccus solenopsis: NADPH [Li 2016]
Function in Phenacoccus solenopsis: metabolism (fatty acyl-CoA reductases (FARs) are key enzymes involved in fatty alcohol synthesis) [Li 2016]; physiological function (fatty acyl-CoA reductases (FARs) are key enzymes involved in fatty alcohol synthesis, fatty alcohols are not only the precursors of sex pheromone components but also the precursors of wax-ester in insects. The two FAR genes, PsFAR I and PsFAR II, show different expression patterns during insect development and after pesticide treatment, suggesting that they play different roles in insect development and detoxification against pesticides) [Li 2016]
Expression in Phenacoccus solenopsis: spirotetramat treatment at 125 mg/liter has no effect on the expression of PsFar II [Li 2016]; up-regulated (spirotetramat treatment at 125 mg/liter significantly increases the expression of PsFar I in third instar nymphs) [Li 2016]
Localisation in Phenacoccus solenopsis: endoplasmic reticulum membrane (the enzyme possesses 2 transmembrane domains, amino acid sites 20-42 and 499-521) [Li 2016]; endoplasmic reticulum membrane (the enzyme possesses 2 transmembrane domains, amino acid sites 340-358 and 496-504) [Li 2016]; PsFAR I is a nonsecretory protein since no signal peptide is found [Li 2016]; PsFAR II is a nonsecretory protein since no signal peptide is found [Li 2016]
Source tissue in Phenacoccus solenopsis: nymph (gene expression analysis performed at different developmental stages show that the expression of isozyme PsFar I is significantly higher than that of isozyme PsFar II in first and second instar nymphs and in male adults) [Li 2016]
Subunits in Phenacoccus solenopsis: the isozyme contains a Rossmann folding region and a FAR_C region, two conservative motifs are discovered in Rossmann folding region by sequence alignment including a NADPH combining motif, TGXXGG, and an active site motif, YXXXK [Li 2016]
Cloning in Phenacoccus solenopsis: gene PsFAR I, DNA and amino acid sequence determination and analysis, sequence comparison and phylogenetic tree, quantitative real-time PCR enzyme expression analysis [Li 2016]; gene PsFAR II, DNA and amino acid sequence determination and analysis, sequence comparison and phylogenetic tree, quantitative real-time PCR enzyme expression analysis [Li 2016]
Application in Phenacoccus solenopsis: drug development (FAR genes may be potential targets for pest control) [Li 2016]
Names used in Phenacoccus solenopsis: FAR [Li 2016]; fatty acyl-CoA reductase [Li 2016]; PsFAR I [Li 2016]; PsFAR II [Li 2016]

Protein in Ericerus pela: studied in [Hu 2018]
Natural substrates and products in Ericerus pela: hexacosanoyl-CoA + 2 NADPH + 2 H+ -> hexacosanoyl alcohol + CoA + 2 NADP+ [Hu 2018]
Cofactors in Ericerus pela: NADPH [Hu 2018]
Metals and ions in Ericerus pela: Mg2+ (5 mM used in assay conditions) [Hu 2018]
Source tissue in Ericerus pela: alimentary canal [Hu 2018]; cuticle (highest expression) [Hu 2018]; cuticle (highest mRNA expression) [Hu 2018]; fat body [Hu 2018]; fat body (high mRNA expression) [Hu 2018]; malpighian tubule [Hu 2018]; testis [Hu 2018]; testis (the protein is detected in testis) [Hu 2018]; wax gland [Hu 2018]; wax gland (the protein is detected in wax gland) [Hu 2018]
Subunits in Ericerus pela: x * 60300, calculated from amino acid sequence [Hu 2018]
Cloning in Ericerus pela: expressed in Spodoptera frugiperda Sf9 and High Five insect cells [Hu 2018]; expressed in Spodoptera frugiperda Sf9 insect cells [Hu 2018]
Names used in Ericerus pela: FAR [Hu 2018]; fatty acyl-CoA reductase [Hu 2018]

Protein in Drosophila melanogaster: wat (Q8MS59) [Jaspers 2014]
Natural substrates and products in Drosophila melanogaster: hexacosanoyl-CoA + 2 NADPH + 2 H+ -> hexacosanoyl alcohol + 2 NADP+ + coenzyme A [Jaspers 2014]; Waterproof is a Drosophila FAR with a preference for very long chain, saturated fatty acids of 24 and 26 carbons. In yeast cultures expressing Waterproof, tetracosanoyl-alcohol (24:0-OH) and hexacosanoyl-alcohol (26:0-OH) are identified by GC/MS analysis, unsaturated alcohols or alcohols of shorter chain-lengths are either absent or below the detection limit. Neither of these fatty alcohols is detected in the vector control yeast culture or the wat gene containing culture grown under non-inducing conditions [Jaspers 2014]; tetracosanoyl-CoA + 2 NADPH + 2 H+ -> tetracosanoyl alcohol + 2 NADP+ + coenzyme A [Jaspers 2014]
Function in Drosophila melanogaster: malfunction (in waterproof mutant embryos the formation of the outermost tracheal cuticle sublayer, the envelope is disrupted and the hydrophobic tracheal coating is damaged) [Jaspers 2014]; physiological function (Waterproof, encoding a fatty acyl-CoA reductase (FAR), is essential for the gas filling of the tracheal tubes during Drosophila embryogenesis, and does not affect branch network formation or key tracheal maturation processes. A non-cell-autonomous waterproof function for the beginning of the tracheal gas filling process, overview. Waterproof plays a key role in tracheal gas filling by providing very long chain fatty alcohols that serve as potential substrates for wax ester synthesis or related hydrophobic substances that ultimately coat the inner lining of the trachea. The hydrophobicity in turn reduces the tensile strength of the liquid inside the trachea, leading to the formation of a gas bubble, the focal point for subsequent gas filling. Enzyme activity is specifically required for the tracheal liquid clearance (LC). Waterproof is essential for outer envelope formation of the tracheal cuticle) [Jaspers 2014]
Localisation in Drosophila melanogaster: endoplasmic reticulum [Jaspers 2014]; no specific colocalisation of the enzyme with the peroxisomal marker SKL [Jaspers 2014]
Source tissue in Drosophila melanogaster: embryo (Waterproof reveals a restricted expression pattern during embryogenesis) [Jaspers 2014]; Waterproof acts in a non-cell-autonomous manner, overview [Jaspers 2014]; trachea [Jaspers 2014]
Variants in Drosophila melanogaster: construction of enzyme-defective mutants, phenotypes, overview [Jaspers 2014]
Cloning in Drosophila melanogaster: gene wat, recombinant expression in Saccharomyces cerevisiae strain H1246, recombinant expression of the enzyme and the peroxisomal marker mRFP-SKL in Drosophila S2 cells [Jaspers 2014]
Names used in Drosophila melanogaster: CG1443 (locus name) [Jaspers 2014]; FAR [Jaspers 2014]; fatty acyl-CoA reductase [Jaspers 2014]; wat [Jaspers 2014]; Waterproof [Jaspers 2014]

Protein in Zea mays: studied in [Zhang 2021]
Substrates and products in Zea mays: lauroyl-CoA + 2 NADPH + 2 H+ -> dodecanal + CoA + 2 NADP+ [Zhang 2021]; palmitoyl-CoA + 2 NADPH + 2 H+ -> hexadecanal + CoA + 2 NADP+ [Zhang 2021]; stearoyl-CoA + 2 NADPH + 2 H+ -> octadecanal + CoA + 2 NADP+ [Zhang 2021]
Cofactors in Zea mays: NADPH [Zhang 2021]
Function in Zea mays: malfunction (enzyme mutation has significant effects on reducing cutin monomers and internal lipids, and altering the composition of cuticular wax in anthers. Moreover, loss of function of the enzyme significantly affects the expression of its four paralogous genes and five cloned lipid metabolic male-sterility genes in maize) [Zhang 2021]; physiological function (the enzyme is critical for anther and pollen development in maize) [Zhang 2021]
Expression in Zea mays: up-regulated (the enzyme gene is directly activated and regulated by MYB84) [Zhang 2021]
Localisation in Zea mays: plastid [Zhang 2021]
Source tissue in Zea mays: anther [Zhang 2021]
Variants in Zea mays: G101A (the activity of the variant is decreased by 62.2% after incubation with short-chain lauroyl-CoA at pH 8.0 and 30°C for 180 min, but 100% activity is lost when using long-chain palmitoyl- and stearoyl-CoAs as the substrate) [Zhang 2021]; G104A (the activities of the variant are decreased by 56.1%, 65.9%, and 68.3% toward lauroyl-, palmitoyl-, and stearoyl-CoAs, respectively after 180 min incubation, compared with the wild type enzyme) [Zhang 2021]; Y327F (the activities of the variant drop to 0-6.6% toward lauroyl-, palmitoyl-, and stearoyl-CoAs after 180 min incubation, compared with the wild type enzyme) [Zhang 2021]; Y331I (the activities of the variant are decreased by 86.2%, 88.3%, and 93.2% toward lauroyl-, palmitoyl-, and stearoyl-CoAs, respectively, compared with the wild type enzyme) [Zhang 2021]
Subunits in Zea mays: x * 106000, maltose-binding protein-tagged enzyme, SDS-PAGE [Zhang 2021]
Cloning in Zea mays: expressed in Escherichia coli BL21 cells [Zhang 2021]
Purification in Zea mays: Ni affinity column chromatography [Zhang 2021]
Names used in Zea mays: Ms25 [Zhang 2021]

Protein in Bombus lucorum: studied in [Hambalko 2020]
Substrates and products in Bombus lucorum: docosanoyl-CoA + 2 NADPH + 2 H+ -> docosanol + CoA + 2 NADP+ [Hambalko 2020]; eicosanoyl-CoA + 2 NADPH + 2 H+ -> eicosanol + CoA + 2 NADP+ [Hambalko 2020]; heneicosanoyl-CoA + 2 NADPH + 2 H+ -> heneicosanol + CoA + 2 NADP+ [Hambalko 2020]; hexacosanoyl-CoA + 2 NADPH + 2 H+ -> hexacosanol + CoA + 2 NADP+ [Hambalko 2020]; nonadecanoyl-CoA + 2 NADPH + 2 H+ -> nonadecanol + CoA + 2 NADP+ [Hambalko 2020]; pentacosanoyl-CoA + 2 NADPH + 2 H+ -> pentacosanol + CoA + 2 NADP+ [Hambalko 2020]; stearoyl-CoA + 2 NADPH + 2 H+ -> octadecanol + CoA + 2 NADP+ [Hambalko 2020]; tetracosanoyl-CoA + 2 NADPH + 2 H+ -> tetracosanol + CoA + 2 NADP+ [Hambalko 2020]; tricosanoyl-CoA + 2 NADPH + 2 H+ -> tricosanol + CoA + 2 NADP+ [Hambalko 2020]
Cloning in Bombus lucorum: expressed in Yarrowia lipolytica and Saccharomyces cerevisiae [Hambalko 2020]
Names used in Bombus lucorum: FAR1 [Hambalko 2020]; fatty acyl-CoA reductase [Hambalko 2020]

Protein in Helicoverpa zea: A0A5Q0TZK6 (corn earworm) [Dou 2020]
Substrates and products in Helicoverpa zea: (Z)-11-hexadecenoyl-CoA + 2 NADPH + 2 H+ -> (Z)-11-hexadecenal + CoA + 2 NADP+ [Dou 2020]; hexadecanoyl-CoA + 2 NADPH + 2 H+ -> hexadecanol + CoA + 2 NADP+ [Dou 2020]; hexadecenoyl-CoA + 2 NADPH + 2 H+ -> hexadecenol + CoA + 2 NADP+ [Dou 2020]; no activity with (Z)-11-octadecenoyl-CoA and (Z)-9-oleoyl-CoA [Dou 2020]; tetradecenoyl-CoA + 2 NADPH + 2 H+ -> tetradecenol + CoA + 2 NADP+ [Dou 2020]
Cofactors in Helicoverpa zea: NADPH [Dou 2020]
Function in Helicoverpa zea: physiological function (isoform FAR1 is involved in (Z)-11-hexadecenal production in female prostate gland and male tarsi) [Dou 2020]
Source tissue in Helicoverpa zea: pheromone gland [Dou 2020]; tarsal bone [Dou 2020]
Cloning in Helicoverpa zea: expressed in Escherichia coli JM109 cells and Saccharomyces cerevisiae [Dou 2020]
Names used in Helicoverpa zea: FAR1 (isoform) [Dou 2020]; fatty acyl-CoA reductase 1 [Dou 2020]

Protein in Cavia porcellus: studied in [Burdett 1991]
Substrates and products in Cavia porcellus: palmitoyl-CoA + 2 NADPH + 2 H+ -> hexadecanol + 2 NADP+ + coenzyme A [Burdett 1991]
Cofactors in Cavia porcellus: no cofactor: NADH [Burdett 1991]; NADPH (specific for NADPH) [Burdett 1991]
KM in Cavia porcellus: 0.06 mM for NADPH (pH 6.8, 37°C) [Burdett 1991]
Localisation in Cavia porcellus: peroxisome (primarily localized in the microperoxisomes, on the cytosolic surface) [Burdett 1991]
Storage in Cavia porcellus: -20°C, stable during storage, but sensitive to repeated freezing and thawing [Burdett 1991]
Names used in Cavia porcellus: fatty acyl-CoA:NADPH oxidoreductase (long chain alcohol forming) [Burdett 1991]; intestinal acyl-CoA reductase [Burdett 1991]

Protein in Bombus lapidarius: studied in [Hambalko 2020]
Substrates and products in Bombus lapidarius: oleoyl-CoA + 2 NADPH + 2 H+ -> oleic alcohol + CoA + 2 NADP+ [Hambalko 2020]; palmitoleoyl-CoA + 2 NADPH + 2 H+ -> palmitoleic alcohol + CoA + 2 NADP+ [Hambalko 2020]; palmitoyl-CoA + 2 NADPH + 2 H+ -> hexadecanol + CoA + 2 NADP+ [Hambalko 2020]; tetradecanoyl-CoA + 2 NADPH + 2 H+ -> tetradecanol + CoA + 2 NADP+ [Hambalko 2020]
Cloning in Bombus lapidarius: expressed in Yarrowia lipolytica and Saccharomyces cerevisiae [Hambalko 2020]
Names used in Bombus lapidarius: FAR4 [Hambalko 2020]; fatty acyl-CoA reductase [Hambalko 2020]

Protein in Triticum aestivum cv Xinong 2718: LOC543003 (Q8L4V2) [Wang 2015a]

References:
[Burdett 1991] Burdett, K.; Larkins, L.K.; Das, A.K.; Hajra, A.K. Peroxisomal localization of acyl-coenzyme A reductase (long chain alcohol forming) in guinea pig intestine mucosal cells (1991), J. Biol. Chem., 266, 12201-12206.
[Rowland 2006] Rowland, O.; Zheng, H.; Hepworth, S.; Lam, P.; Jetter, R.; Kunst, L. CER4 encodes an alcohol-forming fatty acyl-coenzyme A reductase involved in cuticular wax production in Arabidopsis (2006), Plant Physiol., 142, 866-877.
[Domergue 2010] Domergue, F.; Vishwanath, S.; Joubes, J.; Ono, J.; Lee, J.; Bourdon, M.; Alhattab, R.; Lowe, C.; Pascal, S.; Lessire, R.; Rowland, O. Three Arabidopsis fatty acyl-coenzyme a reductases, FAR1, FAR4, and FAR5, generate primary fatty alcohols associated with suberin deposition (2010), Plant Physiol., 153, 1539-1554.
[Wang 2015a] Wang, Y.; Wang, M.; Sun, Y.; Wang, Y.; Li, T.; Chai, G.; Jiang, W.; Shan, L.; Li, C.; Xiao, E.; Wang, Z. FAR5, a fatty acyl-coenzyme A reductase, is involved in primary alcohol biosynthesis of the leaf blade cuticular wax in wheat (Triticum aestivum L.) (2015), J. Exp. Bot., 66, 1165-1178.
[Jaspers 2014] Jaspers, M.H.; Pflanz, R.; Riedel, D.; Kawelke, S.; Feussner, I.; Schuh, R. The fatty acyl-CoA reductase Waterproof mediates airway clearance in Drosophila (2014), Dev. Biol., 385, 23-31 .
[Li 2016] Li, X.; Zheng, T.; Zheng, X.; Han, N.; Chen, X.; Zhang, D. Molecular characterization of two fatty acyl-CoA reductase genes from Phenacoccus solenopsis (Hemiptera Pseudococcidae) (2016), J. Insect Sci., 16, 1-7 .
[Round 2017] Round, J.; Roccor, R.; Li, S.N.; Eltis, L.D. A fatty acyl coenzyme A reductase promotes wax ester accumulation in Rhodococcus jostii RHA1 (2017), Appl. Environ. Microbiol., 83, e00902-17 .
[Hu 2018] Hu, Y.H.; Chen, X.M.; Yang, P.; Ding, W.F. Characterization and functional assay of a fatty acyl-CoA reductase gene in the scale insect, Ericerus pela Chavannes (Hemiptera Coccoidae) (2018), Arch. Insect Biochem. Physiol., 97, e21445 .
[Hambalko 2020] Hambalko, J.; Gajdos, P.; Nicaud, J.M.; Ledesma-Amaro, R.; Tupec, M.; Pichova, I.; Certik, M. Production of long chain fatty alcohols found in bumblebee pheromones by Yarrowia lipolytica (2020), Front. Bioeng. Biotechnol., 8, 593419 .
[Dou 2020] Dou, X.; Zhang, A.; Jurenka, R. Functional identification of fatty acyl reductases in female pheromone gland and tarsi of the corn earworm, Helicoverpa zea (2020), Insect Biochem. Mol. Biol., 116, 103260 .
[Zhang 2021] Zhang, S.; Wu, S.; Niu, C.; Liu, D.; Yan, T.; Tian, Y.; Liu, S.; Xie, K.; Li, Z.; Wang, Y.; Zhao, W.; Dong, Z.; Zhu, T.; Hou, Q.; Ma, B.; An, X.; Li, J.; Wan, X. ZmMs25 encoding a plastid-localized fatty acyl reductase is critical for anther and pollen development in maize (2021), J. Exp. Bot., 72, 4298-4318 .